SLX9 (Homo sapiens): relations recorded in Comparative Toxicogenomics Database

SLX9 is affected by (-)-epigallocatechin 3-gallate [PMID 22079256]; Aflatoxin B2 alpha [PMID 30157460]; Lactic Acid [PMID 30851411]; N(alpha)-methyl-L-tryptophan [PMID 31054353]; aflatoxin B1 [PMID 30157460]; all-trans-retinoic acid [PMID 23724009]; benzo[e]pyrene [PMID 30157460]; bisphenol A [PMID 31601247]; butanal [PMID 26079696]; caffeine [PMID 35688186]; menadione [PMID 20044591]; methapyrilene [PMID 30157460]; potassium chromate [PMID 22079256]; ribonucleotide; valproic acid [PMID 29154799].